# Cell cycle control, cell division, chromosome partitioning

Organism: Bacteria and Archaea
Source: COG database 2024

Orthologous groups:
- FtsZ: Cell division GTPase FtsZ (COG0206)
- EngB: GTP-binding protein EngB required for normal cell division (COG0218)
- CrcB: Fluoride ion exporter CrcB/FEX, affects chromosome condensation (COG0239)
- FlhG: MinD-like ATPase FlhG/YlxH, activator of the FlhF-type GTPase (COG0455)
- Mrp: Fe-S cluster carrier ATPase, Mrp/ApbC/NBP35 family (COG0489)
- SkfB: Radical SAM superfamily maturase, SkfB/NifB/PqqE family (COG0535)
- Obg: GTPase involved in cell partioning and DNA repair (COG0536)
- FtsI: Cell division protein FtsI, peptidoglycan transpeptidase (Penicillin-binding protein 2) (COG0768)
- FtsW: Peptodoglycan polymerase FtsW/RodA/SpoVE (COG0772)
- FtsA: Cell division ATPase FtsA (COG0849)
- MinC: Septum site-determining protein MinC (COG0850)
- MinE: Septum formation topological specificity factor MinE (COG0851)
- MreB: Cell shape-determining ATPase MreB, actin-like superfamily (COG1077)
- ParA: ParA-like ATPase involved in chromosome/plasmid partitioning or cellulose biosynthesis protein BcsQ (COG1192)
- Smc: Chromosome segregation ATPase Smc (COG1196)
- SpoIIM: Stage II sporulation protein SpoIIM, component of the engulfment complex (COG1300)
- RodZ: Cytoskeletal protein RodZ, contains Xre-like HTH and DUF4115 domains (COG1426)
- Spo0J: Chromosome segregation protein Spo0J, contains ParB-like CTPase domain (COG1475)
- ZapE: Cell division protein ZapE (Z ring-associated ATPase), AFG1 superfamily (COG1485)
- FtsQ: Cell division septal protein FtsQ (COG1589)
- DigH: Divisome-localized peptidoglycan glycosyl hydrolase DigH/YddW  (COG1649)
- FtsK: DNA segregation ATPase FtsK/SpoIIIE or related protein (COG1674)
- CpoB: Cell division protein CpoB, coordinates peptidoglycan biosynthesis and outer membrane constriction (COG1729)
- MreC: Cell shape-determining protein MreC (COG1792)
- SepF: Cell division protein SepF/YlmF, interacts with FtsZ (COG1799)
- SpoVG: DNA-binding protein SpoVG, cell septation regulator (COG2088)
- SufI: Multicopper oxidase with three cupredoxin domains (includes cell division protein FtsP and spore coat protein CotA) (COG2132)
- FtsX: Cell division protein FtsX (COG2177)
- YkwD: Spore germination protein YkwD and related proteins with CAP (CSP/antigen 5/PR1) domain (COG2340)
- SpoIID: Sporulation protein SpoIID (lytic transglycosylase) (COG2385)
- SepFarc: Predicted archaeal cell division protein, SepF family (COG2450)
- SpoVR: Stage V sporulation protein SpoVR/YcgB, involved in spore cortex formation (function unknown) (COG2719)
- TesA: Lysophospholipase L1 or related esterase. Includes spore coat protein LipC/YcsK (COG2755)
- Uncharacterized conserved protein, UPF0210 family (COG2848)
- FtsE: Cell division ATPase FtsE (COG2884)
- MinD: Septum site-determining ATPase MinD (COG2894)
- YciB: Intracellular septation protein A (COG2917)
- FtsB: Cell division protein FtsB (COG2919)
- MukF: Chromosome condensin MukBEF, kleisin-like MukF subunit (COG3006)
- ZapA: Cell division protein ZapA, inhibits GTPase activity of FtsZ (COG3027)
- OapA: Cell division protein YtfB/OapA (opacity-associated protein A) (COG3061)
- ZapB: Cell division protein ZapB, interacts with FtsZ (COG3074)
- FtsN: Cell division protein FtsN (COG3087)
- MukE: Chromosome condensin MukBEF, MukE localization factor (COG3095)
- MukB: Chromosome condensin MukBEF, ATPase and DNA-binding subunit MukB (COG3096)
- YhcB: Membrane-anchored cell division protein YhcB, DUF1043 family (COG3105)
- ZipA: Cell division protein ZipA, interacts with FtsZ (COG3115)
- FtsL: Cell division protein FtsL, interacts with FtsB and FtsQ (COG3116)
- DedD: Cell division protein DedD (periplasmic protein involved in septation) (COG3147)
- DamX: Cell division protein DamX, binds to the septal ring, contains C-terminal SPOR domain (COG3266)
- SpoVV: Spore dipicolinate transporter SpoVV/YjiH/YlbJ, contains nucleoside recognition GATE domain (COG3314)
- DivIVA: Cell division septum initiation protein DivIVA, interacts with FtsZ and MinD (COG3599)
- ELM1: Mitochondrial fission protein ELM1 (COG3660)
- CwlJ: Cell wall hydrolase CwlJ, involved in spore germination (COG3773)
- PopZ: Cell pole-organizing protein PopZ (COG3827)
- SpoIIIAA: Stage III sporulation protein SpoIIIAA (COG3854)
- SleL: Spore cortex hydrolase SleL/YaaH, N-acetylglucosaminidase of GH18 family (COG3858)
- YtfJ: Spore protein YtfJ/GerW, could be involved in germination (COG3874)
- Spo0M: Stage 0 sporulation-control protein Spo0M (COG4326)
- EzrA: Septation ring formation regulator EzrA (COG4477)
- ZapD: Cell division protein ZapD, interacts with FtsZ (COG4582)
- Spore maturation protein CgeB (COG4641)
- FtsL2: Cell division protein FtsL, bacillar variant (COG4839)
- EnvC: Septal ring factor EnvC, activator of murein hydrolases AmiA and AmiB (COG4942)
- CetZ: Cell shape-controlling protein CetZ, FtsZ-like GTPase (COG5023)
- ATS1: Alpha-tubulin suppressor ATS1 and related RCC1 domain-containing proteins (COG5184)
- HEC1: Chromosome segregation protein NDC80, interacts with SMC proteins (COG5185)
- CYK3: Cytokinesis protein 3, contains TGc (transglutaminase/protease-like) domain (COG5279)
- GerM: Spore germination protein GerM (COG5401)
- SulA: Cell division inhibitor SulA, prevents FtsZ ring assembly (COG5404)
- FtsL3: Cell division protein FtsL, alphaproteobacterial variant (COG5462)
- Did4: Archaeal cell division protein CdvB, Snf7/Vps24/ESCRT-III family (COG5491)
- Spo0A: Stage 0 sporulation initiation regulator Spo0A (response regulator, REC-HTH domains) (COG5801)
- Spo0B: Stage 0 sporulation initiation phosphotransferase Spo0B (COG5802)
- Spo0F: Stage 0 sporulation initiation response regulator Spo0F (COG5803)
- Spo0E: Stage 0 sporulation regulatory phosphatase Spo0E (COG5804)
- KinA: Sporulation sensor histidine kinase A (Stage II sporulation protein SpoIIF/SpoIIJ) (COG5805)
- KinB: Sporulation sensor histidine kinase B (COG5806)
- KinC: Sporulation sensor histidine kinase C (COG5807)
- KinD: Sporulation sensor histidine kinase D (COG5808)
- KinE: Sporulation sensor histidine kinase E (COG5809)
- KbaA: Sporulation protein KbaA, activator of histidine kinase KinB (COG5810)
- SigE: Sporulation sigma factor SigE (mother cell-specific, SpoIIGB) (COG5811)
- SigF: Sporulation sigma factor SigF (forespore-specific, SpoIIAC) (COG5812)
- SigG: Sporulation sigma factor SigG (forespore-specific, SpoIIIG) (COG5813)
- SigK: Sporulation sigma factor SigK (mother cell-specific, SpoIIIC/SpoIVCB) (COG5814)
- SpoIIAA: Stage II sporulation protein SpoIIAA (anti-anti-sigma F factor), STAS domain (COG5815)
- SpoIIB: Stage II sporulation protein SpoIIB (spatial and temporal regulation of the dissolution of septal peptidoglycan during engulfment) (COG5816)
- SpoIIE: Stage II sporulation protein SpoIIE/SpoIIH (serine phosphatase - sigma-F activation) (COG5817)
- SpoIIGA: Stage II sporulation protein SpoIIGA (protease, processing of pro-sigma-E to active sigma-E) (COG5818)
- SpoIIP: Stage II sporulation protein SpoIIP, required for dissolution of the septal cell wall (COG5819)
- SpoIIQ: Stage II sporulation protein SpoIIQ, required for engulfement (COG5820)
- SpoIIQ2: Stage II sporulation protein SpoIIQ, clostridial version, metallopeptidase M23 family (COG5821)
- SpoIIR: Stage II sporulation protein SpoIIR, required for processing of pro-sigma-E (COG5822)
- SpoIIIAB: Stage III sporulation protein SpoIIIAB, component of the engulfment complex (COG5823)
- SpoIIIAC: Stage III sporulation protein SpoIIIAC, component of the engulfment complex (COG5824)
- SpoIIIAD: Stage III sporulation protein SpoIIIAD, component of the engulfment complex (COG5825)
- SpoIIIAE: Stage III sporulation protein SpoIIIAE, component of the engulfment complex (COG5826)
- SpoIIIAF: Stage III sporulation protein SpoIIIAF, component of the engulfment complex (COG5827)
- SpoIIIAG: Stage III sporulation protein SpoIIIAG, component of the engulfment complex (COG5828)
- SpoIIIAH: Stage III sporulation protein SpoIIIAH, component of the engulfment complex (COG5829)
- SpoIIID: Stage III sporulation protein SpoIIID, transcriptional regulator of sigma-E- and sigma-K-dependent genes (COG5830)
- SpoIVA: Stage IV sporulation protein SpoIVA, required for spore cortex formation and coat assembly (COG5831)
- SpoIVB: Stage IV sporulation protein SpoIVB, serine protease, degrades SpoIIQ, SpoIVFA (COG5832)
- SpoIVFA: Stage IV sporulation protein SpoIVFA, regulates SpoIVFB (COG5833)
- SpoVAA: Stage V sporulation protein SpoVAA, subunit of dipicolinate uptake complex (COG5834)
- SpoVAB: Stage V sporulation protein SpoVAB, subunit of dipicolinate uptake complex (COG5835)
- SpoVAC: Stage V sporulation protein SpoVAC, subunit of dipicolinate uptake complex (COG5836)
- SpoVAD: Stage V sporulation protein SpoVAD, subunit of dipicolinate uptake complex (COG5837)
- SpoVAEA: Stage V sporulation protein SpoVAEA, mutants lead to the production of immature spores (COG5838)
- SpoVAEB: Stage V sporulation protein SpoVAEB, subunit of dipicolinate uptake complex (COG5839)
- SpoVAF: Stage V sporulation protein SpoVAF, subunit of dipicolinate uptake complex, GerA superfamily (COG5840)
- SpoVB: Stage V sporulation protein SpoVB/SpoIIIF, required for spore cortex synthesis (COG5841)
- DpaA: Dipicolinate synthase subunit A (sporulation protein SpoVFA) (COG5842)
- DpaB: Dipicolinate synthase subunit B (sporulation protein SpoVFB) (COG5843)
- SpoVM: Stage V sporulation protein SpoVM, required for spore cortex and coat synthesis (COG5844)
- SpoVT: Stage V sporulation protein SpoVT, regulator of stationary/sporulation gene expression (COG5845)
- SpoVID: Stage VI sporulation protein SpoVID (LysM domain), required for assembly of the spore coat (COG5846)
- SpoVIF: Stage VI sporulation protein SpoVIF, required for heat resistance (COG5847)
- BofA: SigmaK-processing regulatory protein BofA (Bypass-of-forespore protein A) (COG5848)
- BofC: SigmaK checkpoint regulator BofC  (Bypass-of-forespore protein C) (COG5849)
- RsfA: Prespore-specific transcriptional regulator RsfA (COG5850)
- Sda: Stage 0 sporulation inhibitor Sda, checkpoint for initiation of sporulation and replication (COG5851)
- SspA/SspB: Small acid-soluble spore protein SspA/SspB/SspC/SspD (alpha/beta-type) (COG5852)
- SspE: Small acid-soluble spore protein SspE (gamma-type) (COG5853)
- SspF: Small acid-soluble spore protein SspF (alpha/beta-type) (COG5854)
- SspH: Small acid-soluble spore protein SspH/YfjU (COG5855)
- SspI: Small acid-soluble spore protein SspI (COG5856)
- SspK: Small acid-soluble spore protein SspK (COG5857)
- SspL: Small acid-soluble spore protein SspL (COG5858)
- SspN: Small acid-soluble spore protein SspN (COG5859)
- SspO: Small acid-soluble spore protein SspO/CotK (COG5860)
- SspP: Small acid-soluble spore protein SspP/CotL (COG5861)
- CsgA: Small acid-soluble spore protein CsgA (COG5862)
- Tlp: Small acid-soluble spore protein Tlp (thioredoxin-like protein) (COG5863)
- SASP: Small acid-soluble spore protein SAS2, clostridial type (COG5864)
- CsfB: Forespore-specific anti-sigma-G factor CsfB/Gin (COG5865)
- YabG: Sporulation-specific protease YabG (COG5866)
- YabK: Anti-sigma-F factor Fin (COG5867)
- YabP: Sporulation protein YabP (COG5868)
- YabQ: Spore cortex formation membrane protein YabQ (COG5869)
- YbaK: Uncharacterized sporulation protein YbaK, contains DUF2521 domain (not related to E. coli deacylase YbaK, COG2606) (COG5870)
- YqfC: Spore cortex protein YqfC, YabP family (COG5871)
- YqfD: Stage IV sporulation protein YqfD (COG5872)
- SpoIIIL: Sporulation forespore factor SpoIIIL/YqzE (COG5873)
- YtxC: Uncharacterized sporulation protein YtxC (COG5874)
- FisB: Membrane fission protein FisB/YunB (COG5875)
- YyaC: Uncharacterized sporulation protein YyaC,contains DUF1256 domain (COG5878)
- CotD: Spore coat protein CotD (COG5879)
- CotE: Spore coat protein CotE (COG5880)
- CotI: Spore coat protein CotI/CotS, protein kinase superfamily (COG5881)
- CotJA: Spore coat protein CotJA, required for the assembly of CotJC (COG5882)
- CotJB: Spore coat protein CotJB (COG5883)
- TasA: Biofilm matrix protein TasA/Spore protein CotN, contains M73-like domain (COG5884)
- CotO: Spore coat protein CotO/YjbX (COG5885)
- CotV: Spore coat protein CotV/CotX (outer spore coat) (COG5886)
- CotW: Spore coat protein CotW (outer spore coat) (COG5887)
- CotY: Spore coat protein CotY/CotZ (outer spore coat) (COG5888)
- GerQ: Spore coat protein GerQ/YwdL (inner spore coat) (COG5889)
- YhbB: Uncharacterized sporulation proteins YjcM and YhbB, contain C-terminal amidase domain (COG5890)
- YheC: Spore coat protein YheC/YheD, ATP-grasp superfamily (COG5891)
- YlbD: Spore coat protein YlbD, FlgN family (COG5892)
- YppG: Spore coat protein YppG (COG5894)
- YpzA: Uncharacterized sporulation protein YpzA, contains DUF2564 domain (COG5895)
- YraG: Spore coat protein YraE/YraG (COG5896)
- YsxE: Spore coat protein YsxE, aminoglycoside phosphotransferase family (COG5897)
- YuzC: Spore coat protein YuzC (inner spore coat) (COG5898)
- YwqH: Spore coat protein YwqH (COG5899)
- YybI: Spore coat protein YybI (inner spore coat) (COG5900)
- GerAA: Spore germination receptor GerABC, GerA subunit (L-alanine receptor) (COG5901)
- GerAB: Spore germination receptor GerABC, GerB subunit (amino acid transporter) (COG5902)
- GerAC: Spore germination receptor GerABC, GerC subunit (COG5903)
- GerD: Spore germination receptor GerD (COG5904)
- GerE: Spore transcriptional regulator GerE (stand-alone HTH domain) (COG5905)
- GerPA: Spore germination protein GerPA/GerPF (inner spore coat) (COG5906)
- GerPB: Spore germination protein GerPB, DUF2539 family (inner spore coat) (COG5907)
- GerPC: Spore germination protein GerPC (inner spore coat) (COG5908)
- GerPD: Spore germination protein GerPD (inner spore coat) (COG5909)
- GerPE: Spore germination protein GerPE (inner spore coat) (COG5910)
- Gpr: Spore germination protease Gpr (COG5911)
- CoxA: Spore cortex protein CoxA (YrbB), YhcN/YlaJ family (COG5912)
- YpeB: Spore germination protein YpeB, HAD superfamily, activates cortex-lytic enzyme SleB (COG5914)
- Tgl: Transglutaminase (COG5915)
- YfkD: Uncharacterized sporulation protein YfkD (COG5916)
- YjbA: Uncharacterized sporulation protein YjbA, contains UPF0736/DUF3603 domain (COG5917)
- YmfJ: Uncharacterized sporulation protein YmfJ, contains DUF3243 domain (COG5918)
- YodI: Uncharacterized sporulation protein YodI (COG5919)
- YqfT: Uncharacterized sporulation protein YqfT, contains DUF2624 domain (COG5920)
- YqfX: Uncharacterized sporulation protein YqfX, contains DUF308 domain (COG5921)
- YqhG: Uncharacterized sporulation protein YqhG (COG5922)
- YrzE: Uncharacterized sporulation membrane protein YrzE, contains DUF3792 domain (COG5923)
- YtfI: Uncharacterized sporulation protein YtfI, contains DUF2953 domain (COG5924)
- YtrH: Uncharacterized sporulation membrane protein YtrH/SpoVIGA (COG5925)
- YtrI: Uncharacterized sporulation protein YtrI (COG5926)
- SpoIIT: Sporulation protein SpoIIT/YwmB, DUF1779 family (COG5928)
